Regulator: Scribble_complex_DLG3-LLGL1_variant
Type: complex
Organism: Homo sapiens
Identifier: SIGNOR-C507
Members: SCRIB, LLGL1, DLG3

Targets:
1. Scribble_complex_DLG3-LLGL1_variant (complex) up-regulates Cell_polarity (phenotype) (indirect). PMID 23397623